Relations between molecules in a Homo sapiens pathway from PathBank.
Pathway Commons derived these pairs by rule from the database's reactions. Any PMIDs belong to those reactions, and may not test the pair.

- Each of BCKDHA, BCKDHB, DBT, DLD catalyses a step that precedes the step catalysed by PCCA, PCCB [PMID 3718468, 8434582].
- MCEE catalyses a step that precedes the step catalysed by MMUT [PMID 1346616, 1670635, 1970180, 1977311, 2567699, 7909321 and 13 more].
- Each of PCCA, PCCB catalyses a step that precedes the step catalysed by MCEE [PMID 3460076, 6765947, 8188292, 8434582, 11481338, 13752080 and 2 more].
- Each of Coenzyme A, NAD(+), 2-oxobutanoic acid is consumed under control of BCKDHA, BCKDHB, DBT, DLD.
- ATP is consumed under control of PCCA, PCCB.
- (R)-methylmalonyl-CoA is consumed under control of MMUT [PMID 1670635, 1970180, 1977311, 2567699, 7909321, 8990001 and 10 more].
- (S)-methylmalonyl-CoA is consumed under control of MCEE [PMID 11481338, 13934211].
- propionyl-CoA is consumed under control of PCCA, PCCB [PMID 6765947, 13752080, 16023992].
- L-threonine is consumed under control of SDS [PMID 12361482].
- hydrogencarbonate is consumed under control of PCCA, PCCB [PMID 3460076, 8188292, 8434582].
- Each of Coenzyme A, NAD(+), 2-oxobutanoic acid is used to produce NADH, propionyl-CoA.
- Each of ATP, hydrogencarbonate is used to produce (S)-methylmalonyl-CoA, ADP, dihydrogen.
- (R)-methylmalonyl-CoA is used to produce succinyl-CoA.
- (S)-methylmalonyl-CoA is used to produce (R)-methylmalonyl-CoA [PMID 11481338, 13934211].
- propionyl-CoA is used to produce (S)-methylmalonyl-CoA [PMID 6765947, 13752080, 16023992]; ADP, dihydrogen.
- L-threonine is used to produce 2-oxobutanoic acid, ammonia.
- Each of BCKDHA, BCKDHB, DBT, DLD controls production of NADH, propionyl-CoA.
- MCEE controls production of (R)-methylmalonyl-CoA [PMID 11481338, 13934211].
- MMUT controls production of succinyl-CoA.
- Each of PCCA, PCCB controls production of (S)-methylmalonyl-CoA [PMID 6765947, 13752080, 16023992]; ADP, dihydrogen.
- SDS controls production of 2-oxobutanoic acid, ammonia.
- Coenzyme A reacts with 2-oxobutanoic acid, NAD(+).
- ATP reacts with hydrogencarbonate, propionyl-CoA.
- propionyl-CoA reacts with hydrogencarbonate.
- NAD(+) reacts with 2-oxobutanoic acid.
- Found in complexes with one another: BCKDHA, BCKDHB, DBT, DLD [PMID 3593587, 10745006, 14681455, 17329260].
- Found in complexes with one another: PCCA, PCCB [PMID 6765947, 14681455, 20725044, 29033250].

Genes (9): BCKDHA, BCKDHB, DBT, DLD, MCEE, MMUT, PCCA, PCCB, SDS
Small molecules (14): (R)-methylmalonyl-CoA; (S)-methylmalonyl-CoA; 2-oxobutanoic acid; ADP; ATP; Coenzyme A; L-threonine; NAD(+); NADH; ammonia; dihydrogen; hydrogencarbonate; propionyl-CoA; succinyl-CoA

Pathway: Threonine and 2-Oxobutanoate Degradation